Reaction: Dimethylallyl diphosphate + Naringenin chalcone <-> Diphosphate + Desmethylxanthohumol (SABIO-RK)

Humulus lupulus: 2-acylphloroglucinol 4-prenyltransferase (EC 2.5.1.136), PT1L (A0A0B5A051). Source: Noncatalytic chalcone isomerase-fold proteins in Humulus lupulus are auxiliary components in prenylated flavonoid biosynthesis (PMID 29760092).
  Dimethylallyl diphosphate + Naringenin chalcone => Diphosphate + Desmethylxanthohumol; tissue glandular trichome; rate law Michaelis-Menten; recombinant; 30 °C; Km(Naringenin chalcone) 5.74e-06 ± 6.8e-07 M, concentration(unknown compound) 0.05 mg/ml, Vmax/Km(Naringenin chalcone) 0.00029 l g^-1 s^-1, concentration(Dimethylallyl diphosphate) 5e-05 M, Vmax 1.667e-09 ± 1.667e-10 mol s^-1 g^-1
  Naringenin chalcone + Dimethylallyl diphosphate => Diphosphate + Desmethylxanthohumol; tissue glandular trichome; rate law Michaelis-Menten; recombinant; 30 °C; Vmax 2.167e-09 ± 3.333e-10 mol s^-1 g^-1, Km(Dimethylallyl diphosphate) 7.512e-05 ± 1.57e-05 M, Vmax/Km(Dimethylallyl diphosphate) 2.833e-05 l g^-1 s^-1, concentration(Naringenin chalcone) 0.0002 M, concentration(unknown compound) 0.05 mg/ml
Humulus lupulus: 2-acylphloroglucinol 4-prenyltransferase (EC 2.5.1.136), PT1L (A0A0B5A051), CHIL2 (A0A2U7XUE3). Source: Noncatalytic chalcone isomerase-fold proteins in Humulus lupulus are auxiliary components in prenylated flavonoid biosynthesis (PMID 29760092).
  Dimethylallyl diphosphate + Naringenin chalcone => Diphosphate + Desmethylxanthohumol; tissue glandular trichome; rate law Michaelis-Menten; recombinant; 30 °C; Vmax/Km(Naringenin chalcone) 0.0004 l g^-1 s^-1, concentration(Dimethylallyl diphosphate) 5e-05 M, Km(Naringenin chalcone) 5.01e-06 ± 4.3e-07 M, concentration(unknown compound) 0.05 mg/ml, Vmax 2e-09 ± 1.667e-10 mol s^-1 g^-1
  Dimethylallyl diphosphate + Naringenin chalcone => Desmethylxanthohumol + Diphosphate; tissue glandular trichome; rate law Michaelis-Menten; recombinant; 30 °C; Vmax 3.833e-09 ± 1.667e-10 mol s^-1 g^-1, Vmax/Km(Dimethylallyl diphosphate) 6.167e-05 l g^-1 s^-1, concentration(unknown compound) 0.05 mg/ml, Km(Dimethylallyl diphosphate) 6.278e-05 ± 6.76e-06 M, concentration(Naringenin chalcone) 0.0002 M